SUCLG1
Organism: Homo sapiens
Identifier: P53597
Protein name: Succinate--CoA ligase [ADP/GDP-forming] subunit alpha, mitochondrial

Regulation collected from pathway and interaction resources:
AR (Androgen receptor) regulates transcription of SUCLG1 [HTRIdb; PMID 20610535]
Transcription factors without a cited paper, each regulates transcription of SUCLG1: E2F1 [PAZAR, RegNetwork, TRED, DoRothEA confidence A]
Binding partners, no direction known: SUCLG2 [HINT, HPRD, IntAct, SPIKE; PMID 15234968, 32627745, 33961781, 10873456]

Intercellular roles and location: intracellular